PTEN
Type: protein
Organism: Homo sapiens
Identifier: P60484
Protein name: Phosphatidylinositol 3,4,5-trisphosphate 3-phosphatase and dual-specificity protein phosphatase PTEN

Curated causal relations that act on it:
1. MAST3 (Microtubule-associated serine/threonine-protein kinase 3) up-regulates PTEN by binding.
  Evidence (PMID 15951562; Homo sapiens): Pten binds to and is phosphorylated by mast kinases./ Pdz domain-mediated binding to pten facilitates its phosphorylation by mast kinases / pdz domain binding increases pten protein stability.
2. PIK3C3 (Phosphatidylinositol 3-kinase catalytic subunit type 3) up-regulates PTEN by binding.
  Evidence (PMID 20212113; Homo sapiens, HeLa cell): Direct positive regulation of pten by the p85 subunit of phosphatidylinositol 3-kinase.Thus p85 regulates both p110-pi3k and pten-phosphatase enzymes through direct interaction
3. PTEN (Phosphatidylinositol 3,4,5-trisphosphate 3-phosphatase and dual-specificity protein phosphatase PTEN) up-regulates the activity of PTEN by dephosphorylation at Thr382 (DHYRYSDtTDSDPEN), Ser380 (EPDHYRYsDTTDSDP), Thr383 (HYRYSDTtDSDPENE).
  Evidence (PMID 22413754; Homo sapiens): Overall, our results suggest that PTEN autodephosphorylation may be a critical event in this process; thus a major protein substrate for PTEN may be PTEN itself. Various studies have demonstrated that PTEN is itself a phosphoprotein, and that the major sites of phosphorylation are found in an acidic stretch (DHYRYSDTTDSDPENE) near the C-terminus [1]. This prompted us to consider whether PTEN may autodephosphorylate these sites
4. FRK (Tyrosine-protein kinase FRK) up-regulates the activity of PTEN by phosphorylation at Tyr336 (NKDKANRyFSPNFKV).
  Evidence (PMID 19345329; Homo sapiens): Rak Phosphorylates PTEN on Tyrosine Residue 336. Together, these results suggested that phosphorylation on Y336 by Rak prevents PTEN degradation; loss of Rak markedly decreased the ability of PTEN to inhibit tumor cell growth.
5. FRK (Tyrosine-protein kinase FRK) stabilizes PTEN by phosphorylation at Tyr336 (NKDKANRyFSPNFKV).
  Evidence (PMID 19345329; Homo sapiens, MCF-7 cell): Rak phosphorylates PTEN on Tyr 336 to prevent its protein degradation. In this study, we demonstrate that the Rak tyrosine kinase physically interacts with PTEN and phosphorylates PTEN on Tyr336. Knockdown of Rak enhanced the binding of PTEN to its E3 ligase NEDD4-1 and promoted PTEN polyubiquitination, leading to PTEN protein degradation.
6. LCK (Tyrosine-protein kinase Lck) up-regulates PTEN by phosphorylation at Tyr315 (RADNDKEyLVLTLTK).
  Evidence (PMID 11948419; Homo sapiens): Thus, y240a and y315a are involved in the ability of mmac/pten to dephosphorylate ptdins and regulate tumor cell growth in vitro and in vivo.
7. LCK (Tyrosine-protein kinase Lck) up-regulates the activity of PTEN by phosphorylation at Tyr315 (RADNDKEyLVLTLTK), Tyr240 (RREDKFMyFEFPQPL).
  Evidence (PMID 11948419; Homo sapiens, U-251MG cell): MMAC/PTEN is tyrosine phosphorylated. U251 glioblastoma cells were cotransfected with MMAC/PTEN and either Src Lck expression plasmids.Reduced tyrosine phosphorylation of MMAC/PTEN was observed when tyrosine 240 or 315 mutants were mutated to nonphosphorylated residues (Figure 1e).
8. MAST2 (Microtubule-associated serine/threonine-protein kinase 2) up-regulates PTEN by phosphorylation.
  Evidence (PMID 15951562; Homo sapiens): We further demonstrate that binding of pten to specific pdz domains diminishes its degradation rate and facilitates its phosphorylation by mast kinases. Our results suggest a regulatory role of pdz domain binding on pten function by controlling its stability and phosphorylation status.
9. ROCK1 (Rho-associated protein kinase 1) up-regulates PTEN by phosphorylation at Thr232 (YSSNSGPtRREDKFM), Ser229 (VKIYSSNsGPTRRED).
  Evidence (PMID 15793569; Homo sapiens): In addition, active rhoa is able to stimulate the phospholipid phosphatase activity of pten in human embryonic kidney cells and leukocytes, and this regulation seems to require rhoa's downstream effector, rhoa-associated kinase (rock). together with the observation that individual substitution of ser 229 and thr 223 restored some of the rescuing ability (fig. 4b), we conclude that effective regulation of pten by sdf-1 may require more than one of these residues.
10. SRC (Proto-oncogene tyrosine-protein kinase Src) up-regulates the activity of PTEN by phosphorylation at Tyr315 (RADNDKEyLVLTLTK), Tyr240 (RREDKFMyFEFPQPL).
  Evidence (PMID 11948419; Homo sapiens, U-251MG cell): MMAC/PTEN is tyrosine phosphorylated. U251 glioblastoma cells were cotransfected with MMAC/PTEN and either Src Lck expression plasmids.Reduced tyrosine phosphorylation of MMAC/PTEN was observed when tyrosine 240 or 315 mutants were mutated to nonphosphorylated residues (Figure 1e).
11. TET1 (Methylcytosine dioxygenase TET1) increases the expression of PTEN by transcriptional regulation.
  Evidence (PMID 27121319; Homo sapiens): We also found that TET1 directly binds to the promoter region of PTEN and activates its transcription through demethylation of CpG islands
12. PPARG (Peroxisome proliferator-activated receptor gamma) down-regulates the activity of PTEN.
  Evidence (PMID 23128507; Homo sapiens; PAX8-PPARγ fusion protein): The PAX8-PPARγ rearrangement leads to strong induction of the PPARγ protein and the consequent abrogation of the normal PPARγ function. PPARγ overexpression abolishes the PTEN-inhibitory effect on immunoactive AKT, which in turn induces the PI3K signaling pathway.
13. PREX2 (Phosphatidylinositol 3,4,5-trisphosphate-dependent Rac exchanger 2 protein) down-regulates the activity of PTEN by binding.
  Evidence (PMID 24367090; Homo sapiens, HEK-293 cell): Here, we report that P-REX2 interacts with PTEN via two interfaces. In summary, P-REX2 docks to the PDZ-BD of PTEN through its C-terminal domain, reads the phosphorylation state of the PTEN tail via the DH domain, and inhibits PTEN activity by unleashing the PH domain
14. INPP4B (Inositol polyphosphate 4-phosphatase type II) down-regulates the activity of PTEN by dephosphorylation.
  Evidence (PMID 26411369; Homo sapiens): In support, the increase in PTEN caused by INPP4B knockdown was associated with increased phosphorylation of the Ser380, Thr382, Thr383 and Ser385 cluster of the protein (XREF_FIG), which is known to increase PTEN half-life, in colon cancer cells. Exogenous INPP4B could pull down and dephosphorylate endogenous PTEN, suggesting that effect of INPP4B on PTEN in colon cancer cells is not due to cell-type-specific characteristics of INPP4B per se. INPP4B downregulates PTEN in colon cancer cells.
15. PTP4A3 (Protein tyrosine phosphatase type IVA 3) destabilizes PTEN by dephosphorylation.
  Evidence (PMID 29266303; Homo sapiens): As expected, PRL3 clearly reduced PTEN phosphorylation at the tyrosine residue and PTEN protein in PRL3 overexpressing LO2 and HepG2 cell lines, with no significant changes in PRL3 (C104S) mutant cells. PRL3 down-regulates PTEN expression, a negative regulator of the Akt pathway.11 Phosphorylation of PTEN at Tyr336 is required for maintenance of PTEN protein stability and prevention of PTEN degradation.17 We therefore speculated that PRL3 might dephosphorylate PTEN at tyrosine sites and consequently reduce the PTEN protein level.
16. USP7 (Ubiquitin C-terminal hydrolase 7) down-regulates the activity of PTEN by deubiquitination.
  Evidence (PMID 24317448): BCR-ABL disrupts PTEN nuclear-cytoplasmic shuttling through phosphorylation-dependent activation of HAUSP hese data indicate that BCR-ABL phosphorylation of HAUSP modulates HAUSP's deubiquitinase activity toward PTEN.
17. CSNK2A1 (Casein kinase II subunit alpha) down-regulates the activity of PTEN by phosphorylation at Ser380 (EPDHYRYsDTTDSDP), Ser370 (TSVTPDVsDNEPDHY), Thr366 (ASSSTSVtPDVSDNE), Ser385 (RYSDTTDsDPENEPF), Thr383 (HYRYSDTtDSDPENE), Thr382 (DHYRYSDtTDSDPEN).
  Evidence (PMID 21779440; Homo sapiens): The C-terminal tail of PTEN is also the target of mutations in tumors. As mentioned, this region contains the main phosphorylation sites mapped to residues Ser362, Thr366, Ser370, Ser380, Thr382, Thr383, and Ser385, and the kinases involved are casein kinase 2 (CK2), GSK3_, LKB1, and MAST.84,97-101 The phosphorylation of the tail has been shown to enhance PTEN stability but at the same time decrease its phosphatase activity
  Evidence (PMID 12297295; in vitro): We used mass spectrometric methods to identify Ser(370) and Ser(385) as in vivo phosphorylation sites of PTEN. These sites also are phosphorylated by CK2 in vitro, and phosphorylation inhibits PTEN activity towards its substrate, PIP3. We also identify a novel in vivo phosphorylation site, Thr(366).
18. CSNK2A2 (Casein kinase II subunit alpha') down-regulates the activity of PTEN by phosphorylation at Ser385 (RYSDTTDsDPENEPF), Thr366 (ASSSTSVtPDVSDNE), Ser370 (TSVTPDVsDNEPDHY).
  Evidence (PMID 12297295; in vitro): We used mass spectrometric methods to identify Ser(370) and Ser(385) as in vivo phosphorylation sites of PTEN. These sites also are phosphorylated by CK2 in vitro, and phosphorylation inhibits PTEN activity towards its substrate, PIP3. We also identify a novel in vivo phosphorylation site, Thr(366).
19. GSK3B (Glycogen synthase kinase-3 beta) down-regulates the activity of PTEN by phosphorylation at Thr366 (ASSSTSVtPDVSDNE).
  Evidence (PMID 16107342; Homo sapiens): Gsk3beta Phosphorylates pten at thr-366 in intact cells phosphorylation of pten at thr-366 reduces the activity of pten in cells
20. INSR (Insulin receptor) down-regulates the activity of PTEN by phosphorylation at Tyr27 (GFDLDLTyIYPNIIA), Tyr174 (TIPSQRRyVYYYSYL).
  Evidence (PMID 23995781; in vitro): Our results show that the kinase region of IRβ subunit physically binds to PTEN and phosphorylates on Y27 and Y174. In the current study, we discovered that IR also downregulates PTEN through tyrosine phosphorylation and suggest that Y27 and 174 are the two key tyrosines.
21. LIMK2 (LIM domain kinase 2) down-regulates the activity of PTEN by phosphorylation.
  Evidence (PMID 32931887; Homo sapiens): LIMK2 inhibits PTEN phosphatase activity in vitro and in cells. PTEN phosphorylation and downregulation by LIMK2 promotes tumorigenesis and EMT in vivo.
22. MAST1 (Microtubule-associated serine/threonine-protein kinase 1) down-regulates PTEN by phosphorylation.
  Evidence (PMID 15951562; Homo sapiens): Mast1 was found to associate to pten.
23. PBK (Lymphokine-activated killer T-cell-originated protein kinase) down-regulates the activity of PTEN by phosphorylation at Ser380 (EPDHYRYsDTTDSDP).
  Evidence (PMID 24012691; Homo sapiens, HeLa cell): PTEN is phosphorylated by TOPK and is required for mitotic entry. In addition, reduced PTEN phosphorylation levels upon TOPK knockdown correlated with decreased Akt activation (Fig. 4e) suggesting that TOPK mediated phosphorylation may lead to PTEN inactivation. By using various PTEN mutants in a kinase assay we concluded that TOPK phosphorylates PTEN at S380 residue in vitro (Fig. 4c).
24. PINK1 (Serine/threonine-protein kinase PINK1, mitochondrial) down-regulates the activity of PTEN by phosphorylation at Ser179 (RRYVYYYsYLLKNHL).
  Evidence (PMID 37940999; Homo sapiens, SKOV-3 cell): PINK1 interacts with and phosphorylates PTEN at Serine179, resulting in the activation of AKT and the inhibition of PTEN nuclear import.
25. PLK1 (Serine/threonine-protein kinase PLK1) down-regulates the activity of PTEN by phosphorylation.
  Evidence (PMID 27330107; Homo sapiens): Subsequently, Plk1 phosphorylation of PTEN was shown to be responsible for its inactivation.
26. PLK3 (Serine/threonine-protein kinase PLK3) down-regulates the activity of PTEN by phosphorylation at Thr366 (ASSSTSVtPDVSDNE), Ser370 (TSVTPDVsDNEPDHY).
  Evidence (PMID 20940307; Homo sapiens): Plk3 phosphorylates pten on thr-366 and ser-370. Plk3-mediated phosphorylation facilitates pten stabilization, thereby negatively regulating the pi3k/pdk1/akt1 signaling axis
27. SRC (Proto-oncogene tyrosine-protein kinase Src) down-regulates PTEN by phosphorylation.
  Evidence (PMID 12869565; Homo sapiens, breast cancer cell): Activated src reduces the ability of pten to dephosphorylate phosphatidylinositols in micelles and promotes akt translocation to cellular plasma membranes but does not alter pten activity toward water-soluble phosphatidylinositols.
28. STK11 (Serine/threonine-protein kinase STK11) down-regulates the activity of PTEN by phosphorylation at Thr382 (DHYRYSDtTDSDPEN), Ser380 (EPDHYRYsDTTDSDP), Thr383 (HYRYSDTtDSDPENE).
  Evidence (PMID 21779440; Homo sapiens): The C-terminal tail of PTEN is also the target of mutations in tumors. As mentioned, this region contains the main phosphorylation sites mapped to residues Ser362, Thr366, Ser370, Ser380, Thr382, Thr383, and Ser385, and the kinases involved are casein kinase 2 (CK2), GSK3_, LKB1, and MAST.84,97-101 The phosphorylation of the tail has been shown to enhance PTEN stability but at the same time decrease its phosphatase activity
  Evidence (PMID 18321849; Homo sapiens): The C-terminal tail of PTEN is also the target of mutations in tumors. As mentioned, this region contains the main phosphorylation sites mapped to residues Ser362, Thr366, Ser370, Ser380, Thr382, Thr383, and Ser385, and the kinases involved are casein kinase 2 (CK2), GSK3_, LKB1, and MAST.84,97-101 The phosphorylation of the tail has been shown to enhance PTEN stability but at the same time decrease its phosphatase activity
29. hsa-miR-21-5p (microRNA) represses the expression of PTEN by post transcriptional regulation.
  Evidence (PMID 17681183; Homo sapiens, SK-HEP-1 cell): An increase in relative luciferase activity was noted with anti–miR-21 in all HCC cells, indicating that miR-21 can modulate gene expression directly at the PTEN 3′-UTR.
30. BMI1 (Polycomb complex protein BMI-1) represses the expression of PTEN by transcriptional regulation (indirect).
  Evidence (PMID 19884659; Homo sapiens, lymphoma cell): Chromatin immunoprecipitation assays revealed the bmi-1 transcriptionally downregulated expression of the tumor suppressor pten in tumor cells through direct association with the pten locus.
31. KDM5A (Lysine-specific demethylase 5A) destabilizes PTEN by transcriptional regulation.
  Evidence (PMID 31374292; Homo sapiens): The retinoblastoma binding protein 2 (RBP2) belongs to the KDM5 family, and is also known as JARID1A or KDM5A. We found that histone H3 lysine 4 (H3K4) demethylase RBP2 expression is negatively correlated with BCR-ABL expression, which suggests a regulatory link between these two genes. We also discovered that RBP2 mediates the dephosphorylation of BCR-ABL by directly downregulating PTEN expression, depending on histone demethylase activity, while PTEN targets protein phosphatase activity of BCR-ABL, a phosphatase which directly dephosphorylates BCR-ABL.
32. KDM5C (Lysine-specific demethylase 5C) represses the expression of PTEN by transcriptional regulation (indirect).
  Evidence (PMID 30921702; Homo sapiens): KDM5C performs its oncogenic function by suppressing PTEN epigenetically.
33. SALL4 (Sal-like protein 4) represses the expression of PTEN by transcriptional regulation (indirect).
  Evidence (PMID 19440552; Homo sapiens): Stem cell factor SALL4 represses the transcriptions of PTEN and SALL1 through an epigenetic repressor complex.
34. MKRN1 (E3 ubiquitin-protein ligase makorin-1) destabilizes PTEN by ubiquitination.
  Evidence (PMID 26183061; Homo sapiens): EGFR/PI3K/AKT-mediated ubiquitination and degradation of PTEN are dependent on the MKRN1 E3 ligase. In fact, epidermal growth factor-stimulated pAKT phosphorylates and subsequently stabilizes MKRN1, which then ubiquitinates and induces the degradation of PTEN.
35. SYVN1 (E3 ubiquitin-protein ligase synoviolin) destabilizes PTEN by ubiquitination.
  Evidence (PMID 29958993; Homo sapiens): Secondly, HRD1 promotes PTEN ubiquitination and degradation.
36. TRIM10 (E3 ubiquitin-protein ligase TRIM10) down-regulates the quantity of PTEN by ubiquitination.
  Evidence (PMID 32343488; Homo sapiens): Collectively, these results indicate that TRIM10 may lead to ubiquitination and degradation of PTEN, which could be an underlying reason for AKT signalling inhibition in cardiac hypertrophy processes (Figure 5D).4  DISCUSSION. In addition, we found that the effect regulated by TRIM10 was mediated by interactions with phosphatase and tensin homolog (PTEN); specifically, TRIM10 promoted PTEN ubiquitination, thus leading to AKT signalling activation. The results showed that TRIM10 overexpression decreased PTEN expression, and MG132 reversed the reduction in PTEN (Figure 5C).
37. WWP2 (NEDD4-like E3 ubiquitin-protein ligase WWP2) destabilizes PTEN by ubiquitination.
  Evidence (PMID 21532586; Homo sapiens): We have shown that WWP2 interacts with and ubiquitylates PTEN, promoting its degradation.
38. XIAP (E3 ubiquitin-protein ligase XIAP) down-regulates the quantity of PTEN by ubiquitination.
  Evidence (PMID 19473982; Homo sapiens): Finally, we found that XIAP can directly ubiquitinate PTEN in vitro. Overexpression of XIAP induces polyubiquitination of PTEN and proteasome dependent decrease of PTEN protein levels.
39. FGFR2 (Fibroblast growth factor receptor 2) acts, with unknown effect, on PTEN by phosphorylation at Tyr240 (RREDKFMyFEFPQPL).
  Evidence (PMID 22891331; Homo sapiens): Fgfrs phosphorylate pten at tyrosine 240
40. FGFR3 (Fibroblast growth factor receptor 3) acts, with unknown effect, on PTEN by phosphorylation at Tyr240 (RREDKFMyFEFPQPL).
  Evidence (PMID 22891331; Homo sapiens, glioblastoma cell): Fgfrs phosphorylate pten at tyrosine 240
41. MAST3 (Microtubule-associated serine/threonine-protein kinase 3) acts, with unknown effect, on PTEN by phosphorylation.
  Evidence (PMID 15951562; Homo sapiens): Furthermore, binding of PTEN to the PDZ domains from microtubule-associated serine/threonine kinases facilitated PTEN phosphorylation at its C terminus by these kinases.
42. STK11 (Serine/threonine-protein kinase STK11) acts, with unknown effect, on PTEN by phosphorylation at Ser385 (RYSDTTDsDPENEPF).
  Evidence (PMID 15987703; Homo sapiens, U2-OS cell): We provide evidence suggesting that LKB1 phosphorylates PTEN at residue S385 in combination either with S380, T382 or T383